MNXR204637: reaction in the MetaNetX namespace

Reaction: PMF [side 1] + Donepezil Metabolite M14 [side 1] = PMF [side 2] + Donepezil Metabolite M14 [side 2]
Mass and charge balanced. Transport between compartments.

The same reaction in each source database:
- VMH DNPZ_M14t2: h [extracellular] + Donepezil Metabolite M14 [extracellular] => h [cytosol] + Donepezil Metabolite M14 [cytosol]
- VMH DNPZ_M14t2pp: h [periplasm] + Donepezil Metabolite M14 [periplasm] => h [cytosol] + Donepezil Metabolite M14 [cytosol]
